Pathway figure: Chaperone-mediated protein quality control at the Z-disk in MFM and potential therapeutic intervention points
Paper: Myofibrillar myopathy: towards a mechanism-based definition as a Z-disk-opathy. Michio Inoue, et al. Curr Opin Neurol. 2025 Oct 01;38(5). PMC12354002, F2
Possible Homo sapiens genes, matched automatically to the figure's text: DNAJB6, HSPB8, CRYAB, BAG3

Caption: Misfolded or unfolded client proteins, resulting from continuous mechanical stress at the Z-disk or other insults, are managed by a complex network of molecular chaperones. Small heat shock proteins (sHSPs), such as αB-crystallin (CRYAB, HSPB5) and HSPB8, function as ATP-independent “holdases,” initially recognizing and transiently stabilizing unfolded client proteins to prevent their irreversible aggregation. Subsequently, J-domain proteins (JDPs, also known as DNAJ proteins or HSP40 family members), including DNAJB6 and DNAJB4, recognize misfolded client proteins and transfer them to the ATP-bound form of HSP70. HSP70, acting as an ATP-dependent “foldase,” utilizes the energy from ATP hydrolysis to facilitate client protein refolding or triage towards degradation pathways. JDP-stimulated ATP hydrolysis stabilizes the HSP70–client complex. Nucleotide exchange factors (NEFs), such as BAG3, catalyze the exchange of ADP for ATP, enabling client release and returning HSP70 to its ATP-bound state for subsequent cycles. Mutations in these chaperones can impair their protein quality control functions, resulting in the accumulation of misfolded proteins, pathological aggregates, and consequent myofibrillar myopathy (MFM) pathology.Potential therapeutic strategies (indicated by red interventions in the diagram) aim to modulate this pathway, including: (i) reducing the load of aggregation-prone client proteins (e.g., via siRNA), (ii) modulating the interaction between client proteins and JDPs, (iii) inhibiting the JDP-HSP70 interaction to potentially reduce toxic gain-of-function effects [22], or (iv) inhibiting the NEF-HSP70 interaction to potentially counteract toxic gain-of-function effects [23]. Created in BioRender. Inoue, M. (2025) https://BioRender.com/cvh004p
